PHC2 (polyhomeotic homolog 2 (Drosophila))
Signalling relations curated in SPIKE. Organism: Homo sapiens.

- Member of: PRC1 (complex); H2A ubiquitin ligase (complex)
- Upstream: ATM regulates (effect not stated) PHC2 by phosphorylation [Matsuoka 2007, PMID 17525332]
- Interacts with: LMO3 (IP) [PMID 16189514, 16713569]; MCRS1 (IP) [PMID 16189514, 16713569]; TMEM70 (Y2H) [PMID 16169070]; FHL3 (IP) [PMID 16189514, 16713569]; SFMBT1 (IP) [PMID 16189514, 16713569]; BMI1 (IP) [PMID 16713569]; PHC2 (Y2H) [PMID 16169070]; PHC2 (Y2H) [PMID 16169070]; CBX8 [PMID 17332741]; PHC1 (IP) [PMID 16189514, 16713569]; RPL7 (IP) [PMID 16169070, 16713569]; AFG3L2 (IP) [PMID 16169070, 16713569]; PLCG2 (IP) [PMID 16713569]; MCM2 (IP) [PMID 16169070, 16713569]; SCMH1 (IP) [PMID 16169070, 16713569]; GFI1B (IP) [PMID 16713569]